Licodione (cpd01119) in ModelSEED biochemistry

formula C15H11O5, charge -1, mass 272.0

Synonyms: 1-(2,4-dihydroxyphenyl)-3-(4-hydroxyphenyl)-3-propanedione; 4-[3-(2,4-dihydroxyphenyl)-3-oxopropanoyl]phenolate

KEGG C01592; MetaCyc LICODIONE; ChEBI 77711

Formed in:
- NADPH + O2 + Liquiritigenin => H2O + NADP + Licodione (rxn04977, EC 1.14.13.87)
- O2 + Liquiritigenin + NADH-P-OR-NOP <=> H2O + Licodione + NAD-P-OR-NOP (rxn17101, EC 1.14.13.87)
- NADH + O2 + Liquiritigenin => H2O + NAD + Licodione (rxn35622, EC 1.14.13.87)
- 2-hydroxyliquiritigenin => H+ + Licodione (rxn46724)
- O2 + Liquiritigenin + Reduced flavin <=> H2O + 2 H+ + Licodione + Flavin (rxn46925, EC 1.14.14.140)
- O2 + Liquiritigenin + reduced [NADPH--hemoprotein reductase] <=> H2O + 2 H+ + Licodione + oxidized [NADPH--hemoprotein reductase] (rxn49006)
Consumed in:
- S-Adenosyl-L-methionine + Licodione <=> S-Adenosyl-homocysteine + H+ + 2'-O-Methyllicodione (rxn02587, EC 2.1.1.65)